IGKV2-30: pathway-derived functional interactions
Reactome functional interaction network. Organism: Homo sapiens.

- IGKV2-30 acts on [catalysis, same complex, shared input] VAV2, VAV3.
- IGKV2-30 acts on [catalysis] C2, C4A, C4B, GAB2, GRAP2, ITK, LAT, LAT2, LCP2, PRKCQ, RAC1, SHC1, TEC.
- IGKV2-30 acts on and is acted on by [activation, catalysis, same complex, shared input] C1QA, C1QB, C1QC.
- IGKV2-30 acts on and is acted on by [catalysis, same complex, shared input] BLNK, BTK, CD247, CD3G, CD79A, CD79B, FCGR1A, FCGR2A, FCGR3A, GRB2, IGHD, IGHG1, IGHG2, IGHG3, IGHG4, IGHM, IGHV, IGHV1-2, IGHV1-46, IGHV1-69, IGHV2-5, IGHV2-70, IGHV3-11, IGHV3-13, IGHV3-23, IGHV3-30, IGHV3-33, IGHV3-48, IGHV3-53, IGHV3-7, IGHV3-9, IGHV4-34, IGHV4-39, IGHV4-59, IGHV7-81, IGKC, NCK1, PLCG1, PLCG2, SH3KBP1, SOS1, VAV1.
- IGKV2-30 acts on and is acted on by [catalysis, shared input] IGKV1-12, IGKV1-16, IGKV1-17, IGKV1-33, IGKV1-39, IGKV1-5, IGKV1D-12, IGKV1D-16, IGKV2-29, IGKV2D-28, IGKV2D-30, IGKV2D-40, IGKV3-11, IGKV3-15, IGKV3-20, IGKV3D-20, IGKV4-1, IGKV5-2, IGLC1, IGLC2, IGLC3, IGLC6, IGLC7, IGLV, IGLV1-40, IGLV1-44, IGLV1-47, IGLV1-51, IGLV2-11, IGLV2-14, IGLV2-23, IGLV2-8, IGLV3-1, IGLV3-19, IGLV3-21, IGLV3-25, IGLV3-27, IGLV6-57, IGLV7-43, V1-11, V1-13, V1-16, V1-20, V1-3, V1-5, V1-7, V1-9, V2-11, V2-15, V2-17, V2-19, V2-8, V3-2, V3-3, V3-4, V4-1, V4-2, V4-6, V5-1, V5-4, V5-6.
- IGKV2-30 inhibits (-) and is acted on by [catalysis, inhibition, same complex] LYN.
- IGKV2-30 inhibits (-) and is acted on by [catalysis, inhibition] BLK, FYN.
- IGKV2-30 is acted on by [activation] CRP.
- IGKV2-30 is acted on by [catalysis, inhibition, same complex, shared input] SYK.
- IGKV2-30 is acted on by [catalysis] FGR, HCK, SRC, YES1.
- IGKV2-30 is functionally linked, without direction, to [same complex, same reaction, shared input] CD22, PTPN6.
- IGKV2-30 is functionally linked, without direction, to [same complex, shared input] CRK, DOCK1, ELMO1, ELMO2, FCAMR, FCER1A, FCER1G, FCGR2B, MS4A2, PIK3CA, PIK3CB, PIK3R1, PIK3R2, SERPING1.
- IGKV2-30 is functionally linked, without direction, to [same complex] AMBP, C1R, C1S, IGHA1, IGHA2, IGHE, JCHAIN.
- IGKV2-30 is functionally linked, without direction, to [shared input] ACTR2, ACTR3, ARPC1A, ARPC1B, ARPC2, ARPC3, ARPC4, ARPC5, MYH2, MYO1C.